MNXR96571: CDS 18 0 18 2

Reaction: CTP + Pa hs 18 0 18 2 = diphosphate + Cdpdag hs 18 0 18 2
Not balanced or not checked.
Compounds:
- CTP (MNXM1103718; chebi:37563), C9H12N3O14P3, charge -4, SMILES NC1=NC(=O)N([C@@H]2O[C@H](COP(=O)([O-])OP(=O)([O-])OP(=O)([O-])[O-])[C@@H](O)[C@H]2O)C=C1
- Pa hs 18 0 18 2 (MNXM147254; biggM:pa_hs_18_0_18_2)
- diphosphate (MNXM11; chebi:33019), HO7P2, charge -3, SMILES [H]OP(=O)([O-])OP(=O)([O-])[O-]
- Cdpdag hs 18 0 18 2 (MNXM148147; biggM:cdpdag_hs_18_0_18_2)

The same reaction in each source database:
- BiGG CDS_18_0_18_2 (CDS 18 0 18 2): Diphosphate + Cdpdag hs 18 0 18 2[c] = CTP C9H12N3O14P3 + H+ + Pa hs 18 0 18 2[c]
